Pathway figure: Non Alcoholic Fatty Liver Disease, Hepatic Insulin Resistance and Type 2 Diabetes
Paper: Non Alcoholic Fatty Liver Disease, Hepatic Insulin Resistance and Type 2 Diabetes. Andreas L. Birkenfeld, et al. Hepatology. ;59(2):713-723. PMC3946772, F1
Automatic matches of the figure's words to Homo sapiens gene names (unchecked): LPA, PNPLA3, G0S2, MAG

Caption: The glycerol 3-phosphate (or phosphatidic acid) pathway represents the de novo lipogenesis route in the synthesis of triglycerides (TAG) and phospholipids. Acyl-CoA:glycerol-sn-3-phosphate acyltransferase (GPAT) catalyzes the acylation of sn-glycerol-3-phosphate with acyl-coenzyme A (acyl-CoA) to generate lysophosphatidic acid (LPA), which is thought to be the rate-controlling step in TAG synthesis. PNPLA3 seems to control this step through its transacetylation property. Fatty acyl-CoAs are then successively transferred to the glycerol backbone to from diacylglycerols (catalyzed by phosphatidic acid phosphatase (PAP)) and triacylglycerols (TAG) through diacylglycerol:acyl-CoA acyltransferases (DGAT). They can also esterify with sphingosine to form ceramides. LPA and PA require translocation through the cytosol for TAG synthesis at the endoplasmic reticulum if they are not synthesized in the endoplasmic reticulum. CGI-58 controls compartmentation of DAGs. DAGs in the plasma-membrane fraction activate PKCε, which in turn attenuates insulin receptor activation through its ligand. Hydrolysis from TAG to DAG is mediated by adipose triglyceride lipase (ATGL). DAG can be further hydrolyzed to monoacylglycerol (MAG) by hormone-sensitive lipase (HSL) and subsequently to glycerol by monoglyceride lipase (MGL). These reactions release fatty acids. Glycerol can be used as a substrate for gluconeogenesis. Plasma membrane DAG stimulate PKCε membrane translocation to inhibit the insulin receptor kinase.
